TERT Promoter Mutations and Telomerase in Melanoma
TERT Promoter Mutations and Telomerase in Melanoma. Yuchen Guo, et al. J Oncol. 2022;2022:6300329. PMC9325578, F2

The mechanisms of TERT promoter mutations in occurrence, development, invasion, and therapeutic potentials in melanoma. The wild-type TERT promoter is enriched with repressive histone marks such as H3K27me3. In the context of C250T TERT promoter mutation, a proximal ETS binding motif is created next to a p52 half-site, which facilitates cooperative binding of ETS1 and p52. Next, during deregulated noncanonical NFκB signaling in C250T mutant cancers, stabilization of ETS-p52 dimer on mutant TERT promoter results in elevated TERT expression. The critical residues (in blue) required for dimerization of ETS and p52 are absent in both WT and C228T TERT promoters. C228T mutation will lead to an epigenetic switch that occurs resulting in the association of active H3K4me2/3 marks and GABP recruitment on the mutant allele. Stabilization of GABP on mutant TERT promoter leads to TERT reactivation. Besides, BRAF V600E/MAPK pathway phosphorylates and activates FOS, which in turn acts as a transcription factor to bind and activate the GABPB promoter, increasing the expression of GABPB and driving the formation of the GABPA-GABPB complex. The formation of the GABP complex selectively binds and activates the mutant TERT promoter, upregulating TERT expression. Next, TERT promoter mutations will increase TERT transcription activity. Telomerase activity mainly depends on the amount of TERT. Increased telomerase activity will maintain telomere length and promote cell immortalization and melanoma growth.

Text mining of the figure suggests these Homo sapiens genes: GABRA1, GABRA2, GABRA3, GABRA4, GABRA5, GABRA6, GABRB1, GABRB2, GABRB3, GABRD, GABRE, GABRG1, GABRG2, GABRG3, GABRP, GABRQ, GABRR1, GABRR2, GABRR3, GABPB1, TERT, GABPA, MAP3K8
